jasplakinolide
Homo sapiens, Comparative Toxicogenomics Database, MeSH C057531

Jasplakinolide affects the localization of protein:
- UPF1, UPF3B (PMID 28743738)
- MRTFA (PMID 23517783)
- P2RX1 (PMID 21757694)

Jasplakinolide results in increased expression of mRNA:
- CCN1, CCN2 (PMID 24040060)
- GDF15 (PMID 23996089)

Jasplakinolide results in increased expression of protein:
- ACTA2 (PMID 23517783)
- GDF15 (PMID 23996089)

Jasplakinolide results in decreased expression of protein:
- CDH1 (PMID 25756282)
- SPP1 (PMID 19026636)

Jasplakinolide affects the localization of mRNA mutant form:
- GPX1 (PMID 28743738)

Jasplakinolide results in decreased secretion of protein:
- RS1 (PMID 21738583)

Jasplakinolide results in increased activity of protein:
- SRF (PMID 11502570)

Interactions in context:
- jasplakinolide inhibits the reaction [UPF1 protein binds to ACTG1 protein] (PMID 28743738)
- jasplakinolide inhibits the reaction [UPF2 protein binds to ACTG1 protein] (PMID 28743738)
- jasplakinolide inhibits the reaction [UPF3B protein binds to ACTG1 protein] (PMID 28743738)
- jasplakinolide inhibits the reaction [AHNAK protein affects the expression of CDH1 protein] (PMID 20388789)
- jasplakinolide inhibits the reaction [AHNAK protein affects the expression of CDH2 protein] (PMID 20388789)
- jasplakinolide inhibits the reaction [AHNAK protein affects the expression of VIM protein] (PMID 20388789)
- jasplakinolide inhibits the reaction [AHNAK protein affects the localization of SNAI1 protein] (PMID 20388789)
- jasplakinolide results in increased expression of and results in increased secretion of CCN1 protein (PMID 24040060)
- YAP1 protein affects the reaction [jasplakinolide results in increased expression of CCN1 protein] (PMID 24040060)
- jasplakinolide results in increased expression of and results in increased secretion of CCN2 protein (PMID 24040060)
- YAP1 protein affects the reaction [jasplakinolide results in increased expression of CCN2 protein] (PMID 24040060)
- jasplakinolide inhibits the reaction [EIF4E protein affects the expression of CDH1 protein] (PMID 20388789)
- jasplakinolide inhibits the reaction [S100A1 protein affects the expression of CDH1 protein] (PMID 20388789)
- jasplakinolide inhibits the reaction [SEPTIN9 protein affects the expression of CDH1 protein] (PMID 20388789)
- jasplakinolide inhibits the reaction [EIF4E protein affects the expression of CDH2 protein] (PMID 20388789)
- jasplakinolide inhibits the reaction [S100A1 protein affects the expression of CDH2 protein] (PMID 20388789)
- jasplakinolide inhibits the reaction [SEPTIN9 protein affects the expression of CDH2 protein] (PMID 20388789)
- jasplakinolide inhibits the reaction [Ethanol results in increased uptake of CDH5 protein] (PMID 22331491)
- jasplakinolide inhibits the reaction [EIF4E protein affects the expression of VIM protein] (PMID 20388789)
- jasplakinolide inhibits the reaction [EIF4E protein affects the localization of SNAI1 protein] (PMID 20388789)
- [SB 203580 co-treated with 1-(5-Isoquinolinesulfonyl)-2-Methylpiperazine] inhibits the reaction [jasplakinolide results in increased expression of GDF15 protein] (PMID 23996089)
- jasplakinolide inhibits the reaction [TNF protein affects the localization of ICAM1 protein] (PMID 15034928)
- jasplakinolide promotes the reaction [[IFNG protein co-treated with IL1B protein co-treated with TNF protein] results in increased expression of NOS2 mRNA] (PMID 12799187)
- jasplakinolide inhibits the reaction [Cholesterol deficiency results in decreased activity of P2RX1 protein] (PMID 21757694)
- jasplakinolide inhibits the reaction [S100A1 protein affects the expression of VIM protein] (PMID 20388789)
- jasplakinolide inhibits the reaction [S100A1 protein affects the localization of SNAI1 protein] (PMID 20388789)
- jasplakinolide inhibits the reaction [SEPTIN9 protein affects the expression of VIM protein] (PMID 20388789)
- jasplakinolide inhibits the reaction [SEPTIN9 protein affects the localization of SNAI1 protein] (PMID 20388789)
- jasplakinolide inhibits the reaction [TNF protein affects the localization of VCAM1 protein] (PMID 15034928)
- jasplakinolide results in decreased phosphorylation of and affects the localization of YAP1 protein (PMID 24040060)

Effects on cell and tissue processes:
- jasplakinolide results in increased actin filament organization, in Lung, Cell Line (PMID 23517783)
- jasplakinolide results in increased actin filament polymerization, in HeLa Cells (PMID 24040060)
- jasplakinolide results in increased collagen biosynthetic process, in Lung, Cell Line (PMID 23517783)
- jasplakinolide results in increased negative regulation of actin filament depolymerization, in Breast, MCF-7 Cells (PMID 25756282)
- jasplakinolide results in increased negative regulation of actin filament depolymerization, in Respiratory Mucosa, Cell Line (PMID 28743738)
- jasplakinolide results in increased negative regulation of nuclear-transcribed mRNA catabolic process, nonsense-mediated decay, in Respiratory Mucosa, Cell Line (PMID 28743738)
- [jasplakinolide results in increased negative regulation of nuclear-transcribed mRNA catabolic process, nonsense-mediated decay] which results in decreased degradation of CFTR mRNA mutant form, in Respiratory Mucosa, Cell Line (PMID 28743738)
- jasplakinolide inhibits the reaction [AHNAK protein affects plasma membrane bounded cell projection organization], in Breast, Cell Line, Tumor (PMID 20388789)
- jasplakinolide inhibits the reaction [EIF4E protein affects plasma membrane bounded cell projection organization], in Breast, Cell Line, Tumor (PMID 20388789)
- jasplakinolide inhibits the reaction [S100A11 protein affects plasma membrane bounded cell projection organization], in Breast, Cell Line, Tumor (PMID 20388789)
- jasplakinolide inhibits the reaction [SEPTIN9 protein affects plasma membrane bounded cell projection organization], in Breast, Cell Line, Tumor (PMID 20388789)
- jasplakinolide results in increased translational readthrough, in Respiratory Mucosa, Cell Line (PMID 28743738)
- [jasplakinolide results in increased translational readthrough] which results in increased expression of CFTR protein mutant form, in Respiratory Mucosa, Cell Line (PMID 28743738)
- [jasplakinolide results in increased translational readthrough] which results in increased expression of GPX1 protein mutant form, in Respiratory Mucosa, Cell Line (PMID 28743738)
